CIZ1 (CDKN1A interacting zinc finger protein 1)
Signalling relations curated in SPIKE. Organism: Homo sapiens.

- Upstream: ATM regulates (effect not stated) CIZ1 by phosphorylation [Matsuoka 2007, PMID 17525332]